Pathway figure: CELF2 affects ferroptosis via the Wnt/Beta-catenin pathway
Paper: Role of CELF2 in ferroptosis: Potential targets for cancer therapy (Review). Jiahao Li, et al. Int J Mol Med. 2023 Oct;52(4). PMC10500222, F5
Candidate Homo sapiens genes, from OCR of the figure and alias matching: CELF2, PAK1, LRP6, GPX4, MT-CO2, CTNNB1

Caption: CELF2 affects ferroptosis via the Wnt/β-catenin pathway. CELF2, CUGBP, ELAV-like family number 2; LRP6, low-density lipoprotein receptor-related protein 6; GSK3β, glycogen synthase kinase 3β; PAK1, p21-activated kinase 1; CK2α, casein kinase 2α; SCD1, stearoyl-CoA desaturase 1; GPX4, glutathione peroxidase 4; COX2, cyclooxygenase 2; PGC1α, peroxisome proliferator-activated receptor-γ coactivator 1-α; MMPs, matrix metalloproteinases
